EBF2
Organism: Homo sapiens
Identifier: Q9HAK2
Protein name: Transcription factor COE2

Regulation collected from pathway and interaction resources:
- FOXP3 (Forkhead box protein P3) regulates transcription of EBF2 [HTRIdb; PMID 20554955]
- Binding partners, no direction known: EBF3 [HINT, HuRI; PMID 33961781]

Intercellular roles and location: intracellular